MNXR163542: 17-(4-hydroxyphenyl)heptadecanoate:[acyl-carrier protein] ligase (AMP-forming)

Reaction: diphosphate (MNXM11) + AMP (MNXM728294) + 17-(4-Hydroxyphenyl)heptadecanoyl-[acp] (MNXM743675) = 17-(4-hydroxyphenyl)heptadecanoate (MNXM162731) + ATP (MNXM3) + Acyl-carrier protein (MNXM740694)
Not balanced or not checked.
Compounds:
- diphosphate (MNXM11; chebi:33019), HO7P2, charge -3, SMILES [H]OP(=O)([O-])OP(=O)([O-])[O-]
- AMP (MNXM728294; chebi:456215), C10H12N5O7P, charge -2, SMILES NC1=NC=NC2=C1N=CN2[C@@H]1O[C@H](COP(=O)([O-])[O-])[C@@H](O)[C@H]1O
- 17-(4-Hydroxyphenyl)heptadecanoyl-[acp] (MNXM743675; keggC:C21506), C23H37O2S*, charge 0, SMILES [*]SC(=O)CCCCCCCCCCCCCCCCC1=CC=C(O)C=C1
- 17-(4-hydroxyphenyl)heptadecanoate (MNXM162731; chebi:91233), C23H37O3, charge -1, SMILES O=C([O-])CCCCCCCCCCCCCCCCC1=CC=C(O)C=C1
- ATP (MNXM3; chebi:30616), C10H12N5O13P3, charge -4, SMILES NC1=NC=NC2=C1N=CN2[C@@H]1O[C@H](COP(=O)([O-])OP(=O)([O-])OP(=O)([O-])[O-])[C@@H](O)[C@H]1O
- Acyl-carrier protein (MNXM740694; keggC:C00229), H4S*, charge 0, SMILES [H]S[*]([H])([H])[H]
EC numbers: 6.2.1.51 (4-hydroxyphenylalkanoate adenylyltransferase FadD29)

The same reaction in each source database:
- KEGG R11922 (17-(4-hydroxyphenyl)heptadecanoate:[acyl-carrier protein] ligase (AMP-forming)): ATP + 17-(4-Hydroxyphenyl)heptadecanoate + Acyl-carrier protein <=> AMP + Diphosphate + 17-(4-Hydroxyphenyl)heptadecanoyl-[acp]
